# PECR
Organism: Homo sapiens
Identifier: Q9BY49
Protein name: Peroxisomal trans-2-enoyl-CoA reductase

Regulation collected from pathway and interaction resources:
AR (Androgen receptor) induces transcription of PECR [ExTRI, HTRIdb; PMID 12399412, 20610535]
ESR1 (Estrogen receptor) induces transcription of PECR [ExTRI, NTNU.Curated; PMID 12399412]
FOXP3 (Forkhead box protein P3) regulates transcription of PECR [HTRIdb; PMID 20554955]

Intercellular roles and location: intracellular